ADAM10 (Homo sapiens): relations recorded in Comparative Toxicogenomics Database
This database curates links between chemicals and genes. Its gene-to-gene pairs are inferred by rule, often only because both genes are linked to the same chemical, so the cited papers may not show a direct effect.

ADAM10 has its expression controlled by APP [PMID 29341888]; TP53 [PMID 15016801].
ADAM10 is affected by 2,4-dibromophenyl 2,4,6-tribromophenyl ether [PMID 31675489]; 5-fluorouracil; N(alpha)-methyl-L-tryptophan [PMID 31054353]; N-methyl-N'-nitro-N-nitrosoguanidine [PMID 12634122]; aflatoxin B1 [PMID 27153756]; all-trans-retinoic acid [PMID 15972296, 16279945, 19476501, 33167477]; antimycin A [PMID 33512557]; aristolochic acid A [PMID 33212167]; benzo[a]pyrene [PMID 27901495]; benzo[a]pyrene diol epoxide I [PMID 19150397]; benzo[e]pyrene [PMID 30157460]; bisphenol A [PMID 31601247, 37567409]; bortezomib [PMID 20977926]; cadmium dichloride [PMID 18560533, 26472689]; cobalt dichloride [PMID 19320972, 19376846]; cyclosporin A [PMID 25562108]; decabromodiphenyl ether [PMID 31675489]; dicrotophos [PMID 28302478]; doxorubicin [PMID 29803840]; enzalutamide [PMID 30940724]; fulvestrant [PMID 31601247]; isoflavones [PMID 17374662]; ivermectin [PMID 32959892]; lovastatin [PMID 29341888]; melittin [PMID 22613720].
ADAM10 is affected by methapyrilene [PMID 30157460]; methylmercury chloride [PMID 28001369]; nickel atom [PMID 25583101]; paracetamol [PMID 21420995]; perfluorooctanoic acid [PMID 26879310]; phorbol 12,13-dibutanoate [PMID 19476501]; picoxystrobin [PMID 33512557]; rotenone [PMID 33512557]; sodium arsenite [PMID 28589171]; tebufenpyrad [PMID 33512557].